pathway: Caffeine metabolism

ModelSEED model template for mycobacteria. Each reaction is followed by the functional roles that bring it into a model.

S-Adenosyl-L-methionine + Xanthosine <=> S-Adenosyl-homocysteine + 7-Methylxanthosine (rxn07707; conditional)
H2O + 7-Methylxanthosine <=> H+ + D-Ribose + 7-Methylxanthine (rxn07708; conditional)
S-Adenosyl-L-methionine + 7-Methylxanthine <=> S-Adenosyl-homocysteine + H+ + Theobromine (rxn07709; conditional)
NADH + O2 + H+ + Theobromine <=> H2O + NAD + Formaldehyde + 7-Methylxanthine (rxn07751; conditional)
S-Adenosyl-L-methionine + 7-Methylxanthine <=> S-Adenosyl-homocysteine + H+ + Paraxanthine (rxn07712; gapfilling)
NADH + O2 + H+ + Paraxanthine <=> H2O + NAD + Formaldehyde + 7-Methylxanthine (rxn07747; conditional)
NADH + O2 + H+ + 7-Methylxanthine <=> H2O + NAD + Formaldehyde + XAN (rxn07755; conditional)
NADH + O2 + H+ + Theophylline <=> H2O + NAD + Formaldehyde + 3-Methylxanthine (rxn07763; conditional)
NADH + O2 + H+ + 3-Methylxanthine <=> H2O + NAD + Formaldehyde + XAN (rxn07757; conditional)
NADPH + O2 + H+ + Theophylline <=> H2O + NADP + Formaldehyde + 3-Methylxanthine (rxn07764; conditional)
NADPH + O2 + H+ + 3-Methylxanthine <=> H2O + NADP + Formaldehyde + XAN (rxn07758; conditional)
NADH + O2 + H+ + Theophylline <=> H2O + NAD + Formaldehyde + 1-Methylxanthine (rxn07765; conditional)
H2O + O2 + 1-Methylxanthine <=> H2O2 + 1-Methyluric acid (rxn07732; conditional)
NADPH + O2 + H+ + Theophylline <=> H2O + NADP + Formaldehyde + 1-Methylxanthine (rxn07766; conditional)
NADH + O2 + H+ + 1-Methylxanthine <=> H2O + NAD + Formaldehyde + XAN (rxn07759; conditional)
NADPH + O2 + H+ + Paraxanthine <=> H2O + NADP + Formaldehyde + 7-Methylxanthine (rxn07748; conditional)
NADPH + O2 + H+ + 7-Methylxanthine <=> H2O + NADP + Formaldehyde + XAN (rxn07756; conditional)
NADH + O2 + H+ + Paraxanthine <=> H2O + NAD + Formaldehyde + 1-Methylxanthine (rxn07749; conditional)
NADPH + O2 + H+ + 1-Methylxanthine <=> H2O + NADP + Formaldehyde + XAN (rxn07760; conditional)
NADPH + O2 + H+ + Paraxanthine <=> H2O + NADP + Formaldehyde + 1-Methylxanthine (rxn07750; conditional)
NADPH + O2 + H+ + Theobromine <=> H2O + NADP + Formaldehyde + 7-Methylxanthine (rxn07752; conditional)
H2O + O2 + 7-Methylxanthine <=> H2O2 + 7-Methyluric acid (rxn07769; conditional)
NADH + O2 + H+ + Theobromine <=> H2O + NAD + Formaldehyde + 3-Methylxanthine (rxn07753; conditional)
NADPH + O2 + H+ + Theobromine <=> H2O + NADP + Formaldehyde + 3-Methylxanthine (rxn07754; conditional)
H2O + O2 + Paraxanthine <=> H2O2 + 1,7-Dimethyluric acid (rxn07767; conditional)
H2O + O2 + Theobromine <=> H2O2 + 3,7-Dimethyluric acid (rxn07768; conditional)
H2O + 7-Methylxanthosine => H+ + 7-Methylxanthine + beta-D-Ribofuranose (rxn15707; gapfilling)